Organism: Homo sapiens
Category: Metabolite Pathway / Drug Action

Summary:
Fluoxetine is a selective serotonin reuptake inhibitor that exerts antidepressive effects by selectively inhibiting serotonin reuptake in the brain. It does so by competing for the same binding site as serotonin on the the sodium-dependent serotonin transporter (SLC6A4). This increases the concentrations of serotonin in the synaptic cleft and reverses the state of low concentration seen in depression. Higher concentration of serotonin has also been shown to have long-term neuromodulatory effects. Binding of serotonin to certain serotonin receptors activate adenylate cyclase, which produces cAMP. cAMP activates protein kinase A which activates cAMP-responsive binding protein 1 (CREB-1). CREB-1 enters the nucleus and affects transcription of brain-derived neurotrophic factor (BDNF). BDNF subsequently stimulates neurogenesis, which may contribute to the long-term reversal of depression.

Reactions:
1. Transport: Potassium [Cytoplasm] => Potassium [Extracellular Space]; transporter: Nicotinic Acetylcholine Receptor (CHRNB2, CHRNA4), Voltage Gated Potassium Channel (KCND2, KCNIP2)
2. Transport: Sodium [Extracellular Space] => Sodium [Cytoplasm]; transporter: Sodium channel (SCN10A, SCN1B), Nicotinic Acetylcholine Receptor (CHRNB2, CHRNA4)
3. Transport: Calcium [Extracellular Space] => Calcium [Cytoplasm]; transporter: L type Calcium channel (CACNA2D2, CACNB1, CACNA1A), Nicotinic Acetylcholine Receptor (CHRNB2, CHRNA4), Glutamate receptor ionotropic (GRIN3A, GRIN2A, GRIN1)
4. Transport: Norepinephrine => Norepinephrine [Extracellular Space]
5. Transport: Sodium [Extracellular Space] + Norepinephrine [Extracellular Space] => Norepinephrine + Sodium; transporter: Sodium-dependent noradrenaline transporter (SLC6A2)
6. Transport: Serotonin => Serotonin [Extracellular Space]
7. Transport: Sodium [Extracellular Space] + Serotonin [Extracellular Space] => Serotonin + Sodium; transporter: Sodium-dependent serotonin transporter (SLC6A4)
8. Transport: Sodium [Extracellular Space] + Dopamine [Extracellular Space] => Dopamine + Sodium; transporter: Sodium-dependent dopamine transporter (SLC6A3)
9. Transport: Dopamine => Dopamine [Extracellular Space]
10. Adenosine triphosphate [Neuron, Cytoplasm] + Water [Neuron, Cytoplasm] + 3 Sodium [Neuron, Cytoplasm] + 2 Potassium [Neuron, Extracellular Space] => Adenosine diphosphate [Neuron, Cytoplasm] + Phosphate [Neuron, Cytoplasm] + 3 Sodium [Neuron, Extracellular Space] + 2 Potassium [Neuron, Cytoplasm]; enzyme: Sodium/potassium ATPase (ATP1A3, ATP1A2, FXYD2, ATP1B3, ATP1A4, ATP1B2, ATP1B1, ATP1A1) in Cell Membrane; EC 3.6.3.9
11. NADH + Oxygen + Fluoxetine => Water + Formaldehyde + NAD + Norfluoxetine; enzyme: Cytochrome P450 3A4 (CYP3A4), Cytochrome P450 3A5 (CYP3A5), Cytochrome P450 2C9 (CYP2C9), Cytochrome P450 2D6 (CYP2D6), Cytochrome P450 2C19 (CYP2C19); EC 1.14.14.1; in Endoplasmic Reticulum Membrane
12. Norfluoxetine => Norfluoxetine glucuronide; in Cytoplasm
13. Fluoxetine => Fluoxetine glucuronide; in Cytoplasm
14. Pro-opiomelanocortin (POMC) => Beta-endorphin (POMC); enzyme: Neuroendocrine convertase 2 (PCSK2); EC 3.4.21.94
15. Transport: Beta-endorphin (POMC) => Beta-endorphin (POMC) [Extracellular Space]

Regulation:
Activation (+): Norepinephrine activation of Alpha-1A adrenergic receptor; Alpha-1A adrenergic receptor (ADRA1A) [Cell Membrane]; Norepinephrine [Extracellular Space]
Activation (+): Dopamine activation of dopamine receptor; Dopamine [Extracellular Space]; D(1A) dopamine receptor (DRD1) [Cell Membrane]
Inhibition (-): Norfluoxetine [Cytoplasm]; Norfluoxetine inhibition of Cytochrome P450 2D6; Cytochrome P450 2D6 (CYP2D6) [Endoplasmic Reticulum Membrane]
Inhibition (-): Fluoxetine; Sodium-dependent serotonin transporter (SLC6A4) [Cell Membrane]; Fluoxetine inhibition of Sodium-dependent serotonin transporter
Activation (+): Beta-Endorphin activation of Mu-Type Receptor; Beta-endorphin (POMC) [Extracellular Space]; Mu-type opioid receptor (OPRM1) [Cell Membrane]
Activation (+): Serotonin activate of 5-hydroxytryptamine receptor 1A; 5-hydroxytryptamine receptor 1A (HTR1A) [Cell Membrane]; Serotonin [Extracellular Space]

Linked pathways:
Beta-Endorphin activation of Mu-Type Receptor; Serotonin activate of 5-hydroxytryptamine receptor 1A; Norepinephrine activation of Alpha-1A adrenergic receptor; Dopamine activation of dopamine receptor; Fluoxetine inhibition of Sodium-dependent serotonin transporter; Norfluoxetine inhibition of Cytochrome P450 2D6

Proteins:
Glutamate [NMDA] receptor subunit 3A (GRIN3A, Q8TCU5); Sodium channel subunit beta-1 (SCN1B, Q07699); Sodium channel protein type 10 subunit alpha (SCN10A, Q9Y5Y9); Sodium-dependent noradrenaline transporter (SLC6A2, P23975); Sodium-dependent serotonin transporter (SLC6A4, P31645); Voltage-dependent calcium channel subunit alpha-2/delta-2 (CACNA2D2, Q9NY47); Sodium-dependent dopamine transporter (SLC6A3, Q01959); Voltage-dependent P/Q-type calcium channel subunit alpha-1A (CACNA1A, O00555); Glutamate [NMDA] receptor subunit zeta-1 (GRIN1, Q05586); 5-hydroxytryptamine receptor 1A (HTR1A, P08908); Voltage-dependent L-type calcium channel subunit beta-1 (CACNB1, Q02641); Kv channel-interacting protein 2 (KCNIP2, Q9NS61); Glutamate [NMDA] receptor subunit epsilon-1 (GRIN2A, Q12879); Potassium voltage-gated channel subfamily D member 2 (KCND2, Q9NZV8); Sodium/potassium-transporting ATPase subunit alpha-2 (ATP1A2, P50993); Sodium/potassium-transporting ATPase subunit alpha-3 (ATP1A3, P13637); Cytochrome P450 2D6 (CYP2D6, P10635); Alpha-1A adrenergic receptor (ADRA1A, P35348); Cytochrome P450 3A4 (CYP3A4, P08684); Cytochrome P450 3A5 (CYP3A5, P20815); ATPase, (Na+)/K+ transporting, beta 4 polypeptide (B7ZKV8); Beta-endorphin (POMC, P01203); Cytochrome P450 2C9 (CYP2C9, P11712); Cytochrome P450 2C19 (CYP2C19, P33261); Sodium/potassium-transporting ATPase subunit gamma (FXYD2, P54710); Sodium/potassium-transporting ATPase subunit beta-3 (ATP1B3, P54709); Neuroendocrine convertase 2 (PCSK2, P16519); Neuronal acetylcholine receptor subunit alpha-4 (CHRNA4, P43681); Pro-opiomelanocortin (POMC, P01189); D(1A) dopamine receptor (DRD1, P21728); Neuronal acetylcholine receptor subunit beta-2 (CHRNB2, P17787); Sodium/potassium-transporting ATPase subunit beta-1 (ATP1B1, P05026); Sodium/potassium-transporting ATPase subunit beta-2 (ATP1B2, P14415); Sodium/potassium-transporting ATPase subunit alpha-4 (ATP1A4, Q13733); Sodium/potassium-transporting ATPase subunit alpha-1 (ATP1A1, P05023); Mu-type opioid receptor (OPRM1, P35372)

Metabolites:
Adenosine diphosphate; Adenosine triphosphate; Calcium; Dopamine; Fluoxetine; Fluoxetine glucuronide; Formaldehyde; NAD; NADH; Norepinephrine; Norfluoxetine; Norfluoxetine glucuronide; Oxygen; Phosphate; Potassium; Serotonin; Sodium; Water

References:
PMID 15600376, PMID 8452685, PMID 7681602, PMID 7684072, PMID 2574001, PMID 15768052, PMID 21289075, PMID 8569713, PMID 7811260, PMID 2732228, PMID 11181494, PMID 3460094, PMID 3267210, PMID 2827463, PMID 3697070, PMID 14702039

Pathway: Fluoxetine Action Pathway (SMP0000426, PW000428)